SYNE4
Organism: Homo sapiens

Complexes listed under this subunit:
LINC complex, SUN2-SYNE4 variant: SYNE4 x6, SUN2 x2 [ComplexPortal, PDB; PMID 33393904, 14755292, 22632968, 33058875; PDB:6WMD, PDB:6wmd]
LINC complex, SUN1-SYNE4 variant: SUN1 x2, SYNE4 x6 [ComplexPortal, PDB; PMID 33393904, 14755292, 22632968, 33058875; PDB:6R16, PDB:6r16]